Pathway figure: Neutrophils in CAC
Paper: Neutrophils: From Inflammatory Bowel Disease to Colitis-Associated Colorectal Cancer. Tianyi Chen, et al. J Inflamm Res. 2025;18(NA). PMC11770381, F5
Possible Homo sapiens genes, matched automatically to the figure's text: MMP9, GPX4, ROS1, STAT3, SON, CXCL1, CD177, IGFBP3

Caption: Overview of neutrophils in CAC. Neutrophils play a crucial role in the regulation of the development, progression, and metastasis of CAC through a series of intricate signaling pathways. ROS generated by neutrophils have been implicated in the promotion of CAC through various mechanisms, including the induction of epithelial cell damage, DNA mutations, epigenetic alterations, modulation of angiogenesis and immune suppression. The proteins GPX4 and MMP9 are correlated with diminished levels of ROS. Furthermore, MMP9 has the capacity to inhibit CAC via the MMP9-Notch1-ARF-P53 signaling pathway. Intestinal epithelial and tumor cells secrete neutrophil chemokines, such as CXCL1, which facilitate the increased infiltration of neutrophils and MDSCs. MDSCs contribute to the establishment of an immunosuppressive tumor microenvironment through multiple pathways, thereby enhancing the survival of CAC. Additionally, neutrophils may promote CAC through dysregulated lipid metabolism, which can lead to cell cycle arrest and replication errors, as well as the upregulation of MPO. The bactericidal functions of neutrophils confer a selective advantage to facultative anaerobes. Moreover, bacterial LPS can stimulate neutrophils to release NETs, which have the potential to capture aggregates of platelets and tumor cells, thereby facilitating CAC metastasis. The administration of anti-ChemR23 antibodies has been shown to impede the progression from chronic colitis to colorectal cancer. In murine models of IBD, CD177+ neutrophils have been observed to suppress tumorigenesis in intestinal epithelial cells. Additionally, alpha-1 antitrypsin has been demonstrated to decrease neutrophil populations in CAC model mice and to inhibit the transition from IBD to CAC by obstructing the activation of neutrophil serine proteases, thereby preventing the further progression of established CAC
